MNXR160520: reaction in the MetaNetX namespace

Reaction: Cross-linked peptidoglycan + UDP + D-alanine + ADP + phosphate = UDP-N-acetylmuramoyl-L-alanyl-D-glutamyl-meso-2,6-diaminopimelyl-D-alanyl-D-alanine + UDP-N-acetyl-alpha-D-glucosamine + ATP + H2O
Not balanced or not checked.

The same reaction in each source database:
- BiGG PEPGLYCAN: ADP C10H12N5O10P2 + D-Alanine + Phosphate + UDP C9H11N2O12P2 + Cross-linked peptidoglycan = ATP C10H12N5O13P3 + H2O H2O + UDP-N-acetyl-D-glucosamine + UDP-N-acetylmuramoyl-L-alanyl-D-glutamyl-meso-2,6-diaminopimelyl-D-alanyl-D-alanine
